sulfur-carrier protein adenylyltransferase/sulfurtransferase
KEGG ortholog K21147
Symbol: moeZR, moeBR
EC: 2.7.7.80, 2.7.7.-, 2.8.1.11, 2.8.1.-

[Reactions catalysed]
Sulfur-carrier protein + ATP <=> Adenylyl-[sulfur-carrier protein] + Diphosphate (R07459)
[Enzyme]-S-sulfanylcysteine + Adenylyl-[sulfur-carrier protein] + Reduced acceptor <=> AMP + Thiocarboxy-[sulfur-carrier protein] + [Enzyme]-cysteine + Acceptor (R07461)

[Pathways]
Sulfur relay system (map04122)

[Functional classification]
Enzymes > 2. Transferases > 2.7  Transferring phosphorus-containing groups > 2.7.7  Nucleotidyltransferases > 2.7.7.80  molybdopterin-synthase adenylyltransferase
Enzymes > 2. Transferases > 2.8  Transferring sulfur-containing groups > 2.8.1  Sulfurtransferases > 2.8.1.11  molybdopterin synthase sulfurtransferase

[Genes in model organisms]
Mycobacterium tuberculosis H37Rv: moeB2, moeB1
Pseudomonas aeruginosa PAO1: PA2103
Synechocystis sp. PCC 6803: moeB

[Cross-references]
COG: COG0476 COG0607
GO: 0061605 0061604

[References]
Burns KE et al. Reconstitution of a new cysteine biosynthetic pathway in Mycobacterium tuberculosis. J Am Chem Soc 127:11602-3 (2005) doi:10.1021/ja053476x
Voss M et al. Elucidation of the dual role of Mycobacterial MoeZR in molybdenum cofactor biosynthesis and cysteine biosynthesis. PLoS One 6:e28170 (2011) doi:10.1371/journal.pone.0028170
